Organism: Azoarcus olearius

Sub-pathway: protoheme from protoporphyrin-IX
Step 1 of 1: Ferrochelatase, gene hemH (azo2582), UniProt A1K8P4, EC 4.98.1.1
  heme b + 2 H(+) = protoporphyrin IX + Fe(2+) [RHEA:22584]
  Location: Cytoplasm
  Function: Catalyzes the ferrous insertion into protoporphyrin IX.
  Evidence for the pathway: by sequence model

Pathway: protoheme biosynthesis (porphyrin-containing compound metabolism) in Azoarcus olearius.
